# Preguanitoxin N-oxide
KEGG compound C23192

Properties:
Formula: C6H14N4O
Exact mass: 158.1168
Mol weight: 158.20

Pathways:
Biosynthesis of various other secondary metabolites (map00997)
Metabolic pathways (map01100)
Biosynthesis of secondary metabolites (map01110)

Modules:
Guanitoxin biosynthesis, arginine => guanitoxin (M01067)

Cross-references:
PubChem: 530846639
